Organism: Francisella philomiragia subsp. philomiragia (strain ATCC 25017 / CCUG 19701 / FSC 153 / O#319-036)

Sub-pathway: glycine from L-serine
Step 1 of 1: Serine hydroxymethyltransferase, gene glyA (Fphi_1424), UniProt B0TYH3, EC 2.1.2.1
  (6R)-5,10-methylene-5,6,7,8-tetrahydrofolate + glycine + H2O = (6S)-5,6,7,8-tetrahydrofolate + L-serine [RHEA:15481]
  Cofactors: pyridoxal 5'-phosphate
  Location: Cytoplasm
  Evidence for the pathway: by sequence model

Pathway: glycine biosynthesis (amino-acid biosynthesis) in Francisella philomiragia subsp. philomiragia (strain ATCC 25017 / CCUG 19701 / FSC 153 / O#319-036).
